Receptor-specific signaling signatures
Effector membrane translocation biosensors reveal G protein and βarrestin coupling profiles of 100 therapeutically relevant GPCRs. Charlotte Avet, et al. eLife. 2022;11:e74101. PMC9005190, SF3_1

Emax values derived from concentration-response curves generated on 100 receptors using the 15 ebBRET-based assay are represented as radial graphs. A score of 0 indicates no coupling to a given pathway, whereas a score of 1 indicates a coupling. Receptors are rearranged according to the number of G protein families activated. Gα15 has been considered apart from the Gq/11 family due to its promiscuous nature. See that shows the concentration-response curves of the 100 receptors for the 15 different pathways.

Candidate Homo sapiens genes, from OCR of the figure and alias matching: POR, FAS, GALT, LPA
